Olfr55 (MGI:MGI:1333751)
GO-CAM causal activity model. Organism: Mus musculus.

Annotated activities:
- Or10h1b acts causally upstream of or within sensory perception of smell [PMID 14611657]
- Or10h1b acts causally upstream of or within G protein-coupled receptor signaling pathway [PMID 14611657]
- Or10h1b has olfactory receptor activity [PMID 14611657]
Other statements:
- Or10h1b (located in membrane) [PMID 14611657]